tbx5a (ZFIN:ZDB-GENE-991124-7)
GO-CAM causal activity model. Organism: Danio rerio.

Annotated activities:
- tbx5a has DNA-binding transcription factor activity [PMID 18347092]
- tbx5a has RNA polymerase II-specific DNA-binding transcription factor binding; input kctd10 [PMID 24430697]
- tbx5a acts causally upstream of or within pericardium morphogenesis [PMID 12399308]
- tbx5a acts causally upstream of or within positive regulation of DNA-templated transcription [PMID 18407257]
- tbx5a acts causally upstream of or within not swim bladder development [PMID 30352852]
- tbx5a acts causally upstream of or within atrioventricular canal development [PMID 24430697]
- tbx5a acts causally upstream of or within DNA-templated transcription [PMID 16501170]
- tbx5a acts causally upstream of or within embryonic heart tube morphogenesis [PMID 19895804]
- tbx5a acts causally upstream of or within optic nerve development [PMID 24759614]
- tbx5a acts causally upstream of or within animal organ morphogenesis [PMID 21982178]
- tbx5a acts causally upstream of or within heart looping [PMID 24759614]
- tbx5a acts causally upstream of or within heart jogging [PMID 24759614]
- tbx5a acts causally upstream of or within atrial ventricular junction remodeling [PMID 19895804]
- tbx5a acts causally upstream of or within heart development [PMID 23441045]
- tbx5a acts causally upstream of or within cardiac muscle tissue regeneration [PMID 29933372]
- tbx5a acts causally upstream of or within atrioventricular valve formation [PMID 19895804]
- tbx5a acts causally upstream of or within cardiac muscle cell differentiation [PMID 21715426]
- tbx5a acts causally upstream of or within limb bud formation [PMID 12066188]
- tbx5a acts causally upstream of or within embryonic heart tube development [PMID 18407257]
- tbx5a acts causally upstream of or within proepicardium development [PMID 20413782]
- tbx5a acts causally upstream of or within positive regulation of transcription by RNA polymerase II [PMID 24430697]
- tbx5a acts causally upstream of or within embryonic pectoral fin morphogenesis [PMID 12810598]
- tbx5a acts causally upstream of or within pectoral fin morphogenesis [PMID 22776023]
- tbx5a acts causally upstream of or within heart morphogenesis [PMID 21715426]
- tbx5a acts causally upstream of or within regulation of DNA-templated transcription [PMID 18661250]
- tbx5a acts causally upstream of or within pectoral fin development [PMID 23441045]
- tbx5a acts causally upstream of or within retina morphogenesis in camera-type eye [PMID 24759614]
- tbx5a has protein binding; input kctd10 [PMID 24430697]
- tbx5a has sequence-specific DNA binding [PMID 18347092]
Other statements:
- tbx5a (located in actin cytoskeleton) [PMID 19895804]
- tbx5a (located in nucleus) [PMID 19895804]